(5Z,9E,11Z,14Z)-8-oxoicosa-5,9,11,14-tetraenoate (cpd35817) in ModelSEED biochemistry

formula C20H29O3, charge -1, mass 317.447; SMILES CCCCC/C=C\C/C=C\C=C\C(=O)C/C=C\CCCC(=O)[O-]; InChIKey ULAXHDZCBOQYGV-HEJOTXCHSA-M

Synonyms: 8-KETE; 8-KETE(1-); 8-keto-ETE(1-); 8-oxo-(5Z,9E,11Z,14Z)-eicosatetraenoate; 8-oxo-ETE

MetaCyc CPD-15855; ChEBI 75326

Formed in:
- 8(R)-HPETE => H2O + (5Z,9E,11Z,14Z)-8-oxoicosa-5,9,11,14-tetraenoate (rxn46803)
- 8(S)-HPETE => H2O + (5Z,9E,11Z,14Z)-8-oxoicosa-5,9,11,14-tetraenoate (rxn47105)